D-myo-inositol (1,4,5)-trisphosphate degradation

3 reactions in ModelSEED biochemistry, ordered through shared intermediates.

1. D-myo-Inositol-1,4,5-trisphosphate 5-phosphohydrolase (rxn02435): H2O + Ins(1,4,5)P3 <=> Phosphate + Inositol 1,4-bisphosphate. EC 3.1.3.56, 3.1.3.56-; dG'0 -2.1 +/- 0.4 kcal/mol (eQuilibrator)
2. D-myo-Inositol-1,4-bisphosphate 1-phosphohydrolase (rxn02434): H2O + Inositol 1,4-bisphosphate => Phosphate + Inositol 4-phosphate. EC 3.1.3.57; dG'0 -3.7 +/- 0.4 kcal/mol (eQuilibrator)
3. 1D-myo-Inositol 4-phosphate phosphohydrolase (rxn00882): H2O + Inositol 4-phosphate => Phosphate + L-Inositol. EC 3.1.3.25; dG'0 -5.0 +/- 0.4 kcal/mol (eQuilibrator)

Classes: Cyclitol Degradation; Cyclitol Biosynthesis; Sugar Alcohol Biosynthesis; Sugar Derivative Biosynthesis; Sugar Derivative Degradation; Secondary Metabolite Degradation; Degradation/Utilization/Assimilation; Secondary Metabolite Biosynthesis

Contained in: superpathway of D-myo-inositol (1,4,5)-trisphosphate metabolism